Relations of Homo sapiens SPHK1 in PhosphoSitePlus, through Pathway Commons

SPHK1 has its phosphorylation controlled by MAPK1 [PMID 14532121, 15623571, 16243846, 16522638, 18852266, 19815712 and 5 more]; MAPK3 [PMID 14532121, 15623571, 16243846, 16522638, 18852266, 19815712 and 5 more].